A KEGG ortholog group

## Functional classification
  KEGG Orthology (KO) > Brite Hierarchies > Protein families: genetic information processing > Ribosome biogenesis
  KEGG Orthology (KO) > Brite Hierarchies > RNA family > Non-coding RNAs
  Ribosome biogenesis > Related small nucleolar RNAs > Box C/D snoRNAs > SnoRNAs act as guides for 2'-O-ribose methylation
  Non-coding RNAs > Small nucleolar RNA

This ortholog is small nucleolar RNA SNORD87.
KEGG ortholog K27177
Symbol: SNORD87, U87

## Genes in model organisms
  Homo sapiens (human): SNORD87
  Mus musculus (house mouse): Snord87
  Rattus norvegicus (rat): Snord87

## References
  Gogolevskaya IK et al. U87 RNA, a novel C/D box small nucleolar RNA from mammalian cells. Gene 292:199-204 (2002) PMID:12119114
  Dieci G et al. Eukaryotic snoRNAs: a paradigm for gene expression flexibility. Genomics 94:83-8 (2009) PMID:19446021
